Organism: Homo sapiens
Source: OmniPath curated transcription factor targets

Targets, with the resources that list them (1):
- AFP (alpha fetoprotein): PAZAR; PMID 11549270, 1689301

Transcription factor: CBX1 (chromobox 1)
